The metabolic cross‐talk between epithelial cancer cells and stromal fibroblasts in ovarian cancer progression: Autophagy plays a role
The metabolic cross‐talk between epithelial cancer cells and stromal fibroblasts in ovarian cancer progression: Autophagy plays a role. Chanitra Thuwajit, et al. Med Res Rev. 2018 Jul;38(4):1235-1254. PMC6032948, F3

The reciprocal regulation of autophagy between cancer cells and cancer‐associated fibroblastsNote: The cytokine‐mediated cross‐talk and the exchange of metabolites between cancer cells and CAFs reciprocally regulate the actual level of autophagy in the cells. Cytokines, reactive oxygen species (ROS), and ammonia released by cancer cells as well as hypoxia (which triggers the HIF1α pathway) and lack of nutrients in the tumor microenvironment induce autophagy in CAFs, which leads to loss of mitochondria (mitophagy) and of Caveolin 1. The latter events favor glycolysis. Because of increased autophagy and glycolysis in CAFs, metabolites (including glutamine), lactic acid, and ketones are supplied to cancer cells. As a result, in these cells autophagy is downregulated, while anabolism is stimulated, with consequent growth of cancer.

Possible Homo sapiens genes, matched automatically to the figure's text: TGFB3, FBN1, TGFB1, CAV1, TGFB2, IL6, HIF1A
